MCM2: pathway-derived functional interactions
Reactome functional interaction network. Organism: Homo sapiens.

- MCM2 acts on [activation] POLA1, POLA2, POLE, POLE2, POLE3, POLE4, PRIM1, PRIM2.
- MCM2 is acted on by [activation, catalysis] ATR, ATRIP.
- MCM2 is acted on by [activation, same complex, shared input] RPA1, RPA2.
- MCM2 is acted on by [activation] HUS1, RAD1, RAD17, RAD9A, RFC2, RFC3, RFC4, RFC5, TOPBP1.
- MCM2 is acted on by [catalysis, same complex, shared input] CDC7, CDK2, DBF4.
- MCM2 is functionally linked, without direction, to [same complex, shared input] CDC45, CDC6, CDT1, CLSPN, GINS1, GINS2, GINS3, GINS4, MCM10, MCM3, MCM4, MCM5, MCM6, MCM7, ORC1, ORC2, ORC3, ORC4, ORC5, ORC6, RPA3, RPA4.
- MCM2 is functionally linked, without direction, to [same complex] MCM8.